Possible Homo sapiens genes, matched automatically to the figure's text: PYY, TH, VIT, IGF1

Caption: Effects of the GM and gut hormones on bone metabolism. The GM regulates bone homeostasis through multiple pathways, including host metabolism, immunomodulation, and hormonal regulation. On the one hand, the GM promotes the production of GLP-1 and GLP-2 by intestinal cells through SCFAs, thereby promoting bone formation; in addition, the increased secretion of IGF-1 is also favorable to bone formation. On the other hand, the GM inhibits osteoclast activity by inhibiting Th17 cell differentiation and thus inhibiting the release of RANKL
Paper: Effect of gut hormones on bone metabolism and their possible mechanisms in the treatment of osteoporosis. Hongyu Liu, et al. Front Pharmacol. 2024;15(NA). PMC11079205, F2
Pathway figure: The GM and gut hormones on bone metabolism
